Pathway figure: Mechanisms by which natural products ameliorate renal fibrosis
Paper: Natural products in traditional Chinese medicine for renal fibrosis: a comprehensive review. Qianqian Zhao, et al. Front Pharmacol. 2025;16(NA). PMC12041090, F3
Candidate Homo sapiens genes, from OCR of the figure and alias matching: CD28, IL4R, TLR4, PTEN, SMAD2, SMAD3, SMAD4, TSC1, TSC2, SIRT3, JAK1, JAK3, SIRT1, AMBRA1, BCL2, LRP5, LRP6, CGAS, ZBP1, CTNNB1, ZDHHC11, ZDHHC1, STAT6, TBK1, ALG3, ULK1, DEPTOR, CCL4, IRF3, IRF7, RAC1

Caption: Mechanisms by which natural products ameliorate renal fibrosis. Fibrotic progression is driven by the interplay of multiple signaling pathways. The TGF-β/Smad pathway is initiated when TGF-β binds to TβRI and TβRII receptors, leading to the phosphorylation of Smad2/3. These molecules form a complex with Smad4, which translocates to the nucleus to regulate fibrogenic gene expression. The PI3K/Akt/mTOR pathway is activated by upstream signals such as CD28, resulting in the phosphorylation of PIP3 and Akt, which subsequently activate mTOR and Erk1/2, promoting fibrosis. The AMPK pathway mitigates fibrosis by enhancing autophagy, regulating oxidative stress through Sirt1 and SOD2 activation, and promoting apoptosis via Beclin-1. In the JAK/STAT6 pathway, IL-4 binding to cell surface receptors activates JAK1/3 kinases, leading to STAT6 phosphorylation and nuclear translocation, where it regulates target gene transcription. The cGAS/STING pathway mediates DNA-induced immune responses; cGAS recognizes cytosolic DNA and synthesizes cGAMP, which activates STING and downstream IRF3/7 and NF-κB pathways, inducing type I interferons (IFN-I) and pro-inflammatory cytokines (e.g., CCL4, TNF-α, IL-1β). Additionally, the Wnt/β-catenin pathway, when activated, stabilizes β-catenin, allowing its nuclear translocation to regulate genes involved in fibrosis. Natural products attenuate renal fibrosis by targeting these pathways, modulating inflammation, oxidative stress, apoptosis, and autophagy
